Arsenic (part 3 of 41)
Homo sapiens, Comparative Toxicogenomics Database, MeSH D001151

- [sodium arsenite results in increased abundance of Arsenic] which results in increased expression of ADIPOR2 mRNA (PMID 39836092)
- [[sodium arsenite results in increased abundance of Arsenic] co-treated with [manganese chloride results in increased abundance of Manganese]] results in increased expression of ADM mRNA (PMID 39836092)
- [sodium arsenite results in increased abundance of Arsenic] which results in decreased expression of ADNP mRNA (PMID 39836092)
- [sodium arsenite results in increased abundance of Arsenic] which results in decreased expression of ADNP2 mRNA (PMID 39836092)
- [[sodium arsenite results in increased abundance of Arsenic] co-treated with [manganese chloride results in increased abundance of Manganese]] results in increased expression of ADO mRNA (PMID 39836092)
- [[sodium arsenite results in increased abundance of Arsenic] co-treated with [manganese chloride results in increased abundance of Manganese]] results in decreased expression of ADORA1 mRNA (PMID 39836092)
- [sodium arsenite results in increased abundance of Arsenic] which results in decreased expression of ADORA1 mRNA (PMID 39836092)
- [sodium arsenite results in increased abundance of Arsenic] which results in increased expression of ADORA2A mRNA (PMID 39836092)
- [sodium arsenite results in increased abundance of Arsenic] which results in decreased expression of ADORA2B mRNA (PMID 39836092)
- [[sodium arsenite results in increased abundance of Arsenic] co-treated with [manganese chloride results in increased abundance of Manganese]] results in increased expression of ADRA2C mRNA (PMID 39836092)
- [sodium arsenite results in increased abundance of Arsenic] which results in increased expression of ADRA2C mRNA (PMID 39836092)
- [[sodium arsenite results in increased abundance of Arsenic] co-treated with [manganese chloride results in increased abundance of Manganese]] results in increased expression of ADRM1 mRNA (PMID 39836092)
- [sodium arsenite results in increased abundance of Arsenic] which results in increased expression of ADRM1 mRNA (PMID 39836092)
- [[sodium arsenite results in increased abundance of Arsenic] co-treated with [manganese chloride results in increased abundance of Manganese]] results in increased expression of AEN mRNA (PMID 39836092)
- [sodium arsenite results in increased abundance of Arsenic] which results in increased expression of AEN mRNA (PMID 39836092)
- [sodium arsenite results in increased abundance of Arsenic] which results in increased expression of AFG2A mRNA (PMID 39836092)
- [sodium arsenite results in increased abundance of Arsenic] which results in increased expression of AFG2B mRNA (PMID 39836092)
- [[sodium arsenite results in increased abundance of Arsenic] co-treated with [manganese chloride results in increased abundance of Manganese]] results in increased expression of AFMID mRNA (PMID 39836092)
- [sodium arsenite results in increased abundance of Arsenic] which results in increased expression of AFMID mRNA (PMID 39836092)
- [sodium arsenate results in increased abundance of Arsenic] which results in decreased expression of AGA mRNA (PMID 32525701)
- [[sodium arsenite results in increased abundance of Arsenic] co-treated with [manganese chloride results in increased abundance of Manganese]] results in decreased expression of AGA mRNA (PMID 39836092)
- [sodium arsenite results in increased abundance of Arsenic] which results in decreased expression of AGA mRNA (PMID 39836092)
- [[sodium arsenite results in increased abundance of Arsenic] co-treated with [manganese chloride results in increased abundance of Manganese]] results in decreased expression of AGAP1 mRNA (PMID 39836092)
- [[sodium arsenite results in increased abundance of Arsenic] co-treated with [manganese chloride results in increased abundance of Manganese]] results in decreased expression of AGAP3 mRNA (PMID 39836092)
- [sodium arsenite results in increased abundance of Arsenic] which results in decreased expression of AGAP3 mRNA (PMID 39836092)
- [sodium arsenite results in increased abundance of Arsenic] which results in decreased expression of AGBL5 mRNA (PMID 39836092)
- [sodium arsenite results in increased abundance of Arsenic] which results in increased expression of AGFG2 mRNA (PMID 39836092)
- [sodium arsenate results in increased abundance of Arsenic] which results in increased expression of AGO2 mRNA (PMID 32525701)
- [sodium arsenite results in increased abundance of Arsenic] which results in increased expression of AGO2 mRNA (PMID 39802611)
- [sodium arsenite results in increased abundance of Arsenic] which results in increased expression of AGO2 protein (PMID 39802611)
- [sodium arsenite results in increased abundance of Arsenic] which results in decreased expression of AGO4 mRNA (PMID 39836092)
- [sodium arsenate results in increased abundance of Arsenic] which results in decreased expression of AGR2 mRNA (PMID 32525701)
- [[sodium arsenite results in increased abundance of Arsenic] co-treated with [manganese chloride results in increased abundance of Manganese]] results in decreased expression of AGRN mRNA (PMID 39836092)
- [sodium arsenite results in increased abundance of Arsenic] which results in decreased expression of AGRN mRNA (PMID 39836092)
- [sodium arsenite results in increased abundance of Arsenic] which results in decreased secretion of AGT protein modified form (PMID 36669534)
- [[sodium arsenite results in increased abundance of Arsenic] which results in decreased secretion of AGT protein modified form] which results in decreased abundance of angiotensin I (1-7) (PMID 36669534)
- [sodium arsenite results in increased abundance of Arsenic] which results in increased expression of AGT protein (PMID 36669534)
- Arsenic results in increased expression of and results in increased activity of AHCY protein (PMID 18487201)
- [Arsenic results in increased expression of and results in increased activity of AHCY protein] which results in increased chemical synthesis of Homocysteine (PMID 18487201)
- [[sodium arsenite results in increased abundance of Arsenic] co-treated with [manganese chloride results in increased abundance of Manganese]] results in increased expression of AHCYL2 mRNA (PMID 39836092)
- [sodium arsenite results in increased abundance of Arsenic] which results in increased expression of AHCYL2 mRNA (PMID 39836092)
- [[sodium arsenite results in increased abundance of Arsenic] co-treated with [manganese chloride results in increased abundance of Manganese]] results in decreased expression of AHI1 mRNA (PMID 39836092)
- [sodium arsenite results in increased abundance of Arsenic] which results in decreased expression of AHI1 mRNA (PMID 39836092)
- [[sodium arsenite results in increased abundance of Arsenic] co-treated with [manganese chloride results in increased abundance of Manganese]] results in decreased expression of AHNAK mRNA (PMID 39836092)
- [sodium arsenite results in increased abundance of Arsenic] which results in decreased expression of AHNAK mRNA (PMID 39836092)
- [[sodium arsenite results in increased abundance of Arsenic] co-treated with [manganese chloride results in increased abundance of Manganese]] results in decreased expression of AHNAK2 mRNA (PMID 39836092)
- [sodium arsenite results in increased abundance of Arsenic] which results in decreased expression of AHNAK2 mRNA (PMID 39836092)
- AHR protein affects the reaction [[[sodium arsenite results in increased abundance of Arsenic] which co-treated with Benzo(a)pyrene] results in increased expression of SUV39H1 protein] (PMID 32062438)
- Benzo(a)pyrene promotes the reaction [[sodium arsenite results in increased abundance of Arsenic] which affects the localization of AHR protein] (PMID 32062438)
- [Palmitic Acid co-treated with Arsenic] affects the expression of AHR mRNA (PMID 33736254)
- [sodium arsenite results in increased abundance of Arsenic] promotes the reaction [AHR protein binds to SUV39H1 promoter] (PMID 32062438)
- [sodium arsenite results in increased abundance of Arsenic] promotes the reaction [Benzo(a)pyrene affects the localization of AHR protein] (PMID 32062438)
- [sodium arsenite results in increased abundance of Arsenic] promotes the reaction [Benzo(a)pyrene promotes the reaction [AHR protein binds to SUV39H1 promoter]] (PMID 32062438)
- [sodium arsenite results in increased abundance of Arsenic] which affects the localization of AHR protein (PMID 32062438)
- [[sodium arsenite results in increased abundance of Arsenic] co-treated with [manganese chloride results in increased abundance of Manganese]] results in increased expression of AHSA1 mRNA (PMID 39836092)
- [sodium arsenite results in increased abundance of Arsenic] which results in increased expression of AHSA1 mRNA (PMID 39836092)
- [sodium arsenite results in increased abundance of Arsenic] which results in increased expression of AIDA mRNA (PMID 39836092)
- [[sodium arsenite results in increased abundance of Arsenic] co-treated with [manganese chloride results in increased abundance of Manganese]] results in increased expression of AIFM2 mRNA (PMID 39836092)
- [sodium arsenite results in increased abundance of Arsenic] which results in increased expression of AIFM2 mRNA (PMID 39836092)
- [bafilomycin A1 co-treated with [sodium arsenite results in increased abundance of Arsenic]] results in increased expression of AIM2 protein (PMID 32645460)
- [sodium arsenite results in increased abundance of Arsenic] which results in decreased expression of AIM2 protein (PMID 32645460)
- [[sodium arsenite results in increased abundance of Arsenic] co-treated with [manganese chloride results in increased abundance of Manganese]] results in increased expression of AIMP1 mRNA (PMID 39836092)
- [sodium arsenite results in increased abundance of Arsenic] which results in increased expression of AIMP1 mRNA (PMID 39836092)
- [Arsenic results in increased abundance of Cacodylic Acid] which affects the expression of AIRE mRNA (PMID 28793237)
- [[sodium arsenite results in increased abundance of Arsenic] co-treated with [manganese chloride results in increased abundance of Manganese]] results in decreased expression of AJUBA mRNA (PMID 39836092)
- [sodium arsenite results in increased abundance of Arsenic] which results in decreased expression of AJUBA mRNA (PMID 39836092)
- [sodium arsenite results in increased abundance of Arsenic] which results in increased expression of AK3 mRNA (PMID 39836092)
- [sodium arsenite results in increased abundance of Arsenic] which results in decreased expression of AK4 mRNA (PMID 39836092)
- [[sodium arsenite results in increased abundance of Arsenic] co-treated with [manganese chloride results in increased abundance of Manganese]] results in decreased expression of AKAP5 mRNA (PMID 39836092)
- [sodium arsenite results in increased abundance of Arsenic] which results in decreased expression of AKAP5 mRNA (PMID 39836092)
- [[sodium arsenite results in increased abundance of Arsenic] co-treated with [manganese chloride results in increased abundance of Manganese]] results in increased expression of AKAP8L mRNA (PMID 39836092)
- [sodium arsenite results in increased abundance of Arsenic] which results in increased expression of AKAP8L mRNA (PMID 39836092)
- [[sodium arsenite results in increased abundance of Arsenic] co-treated with [manganese chloride results in increased abundance of Manganese]] results in increased expression of AKIRIN2 mRNA (PMID 39836092)
- [sodium arsenite results in increased abundance of Arsenic] which results in increased expression of AKIRIN2 mRNA (PMID 39836092)
- [sodium arsenate results in increased abundance of Arsenic] which results in increased expression of AKNAD1 mRNA (PMID 32525701)
- [[sodium arsenite results in increased abundance of Arsenic] co-treated with [manganese chloride results in increased abundance of Manganese]] results in decreased expression of AKR1A1 mRNA (PMID 39836092)
- [[sodium arsenite results in increased abundance of Arsenic] co-treated with [manganese chloride results in increased abundance of Manganese]] results in increased expression of AKR1B1 mRNA (PMID 39836092)
- [sodium arsenate results in increased abundance of Arsenic] which results in increased expression of AKR1B10 mRNA (PMID 32525701)
- [sodium arsenate results in increased abundance of Arsenic] which results in increased expression of AKR1C2 mRNA (PMID 32525701)
- [sodium arsenate results in increased abundance of Arsenic] which results in increased expression of AKR1C3 mRNA (PMID 32525701)
- [sodium arsenate results in increased abundance of Arsenic] which results in increased expression of AKR1C4 mRNA (PMID 32525701)
- 2-(4-morpholinyl)-8-phenyl-4H-1-benzopyran-4-one inhibits the reaction [[sodium arsenite results in increased abundance of Arsenic] which results in increased phosphorylation of AKT1 protein] (PMID 39818140)
- Acetylcysteine inhibits the reaction [Arsenic analog results in increased phosphorylation of and affects the localization of AKT1 protein] (PMID 24582688)
- AKT1 protein modified form inhibits the reaction [Wortmannin inhibits the reaction [[[ABT-737 co-treated with Benzo(a)pyrene] co-treated with [sodium arsenite results in increased abundance of Arsenic]] results in decreased cleavage of CASP3 protein]] (PMID 32802178)
- AKT1 protein modified form inhibits the reaction [Wortmannin inhibits the reaction [[[ABT-737 co-treated with Benzo(a)pyrene] co-treated with [sodium arsenite results in increased abundance of Arsenic]] results in decreased cleavage of PARP1 protein]] (PMID 32802178)
- AKT1 protein modified form inhibits the reaction [Wortmannin inhibits the reaction [[[sodium arsenite results in increased abundance of Arsenic] which co-treated with Benzo(a)pyrene] results in increased expression of MCL1 protein]] (PMID 32802178)
- Arsenic results in increased expression of and results in increased phosphorylation of AKT1 protein (PMID 36861143)
- [ATF3 protein affects the susceptibility to Arsenic] which affects the phosphorylation of AKT1 protein (PMID 34364923)
- Benzo(a)pyrene promotes the reaction [[sodium arsenite results in increased abundance of Arsenic] which results in increased phosphorylation of AKT1 protein] (PMID 32062438)
- Calcitriol inhibits the reaction [[sodium arsenite results in increased abundance of Arsenic] which results in increased phosphorylation of AKT1 protein] (PMID 36504884)
- CXCL8 protein promotes the reaction [[sodium arsenite results in increased abundance of Arsenic] which results in increased phosphorylation of AKT1 protein] (PMID 33396024)
- Genistein inhibits the reaction [[sodium arsenite results in increased abundance of Arsenic] which results in increased phosphorylation of AKT1 protein] (PMID 33396024)
- Lapatinib inhibits the reaction [CXCL8 protein promotes the reaction [[sodium arsenite results in increased abundance of Arsenic] which results in increased phosphorylation of AKT1 protein]] (PMID 33396024)
- [Palmitic Acid co-treated with Arsenic] affects the expression of AKT1 mRNA (PMID 33736254)
- reparixin inhibits the reaction [[sodium arsenite results in increased abundance of Arsenic] which results in increased phosphorylation of AKT1 protein] (PMID 33396024)
- SOCS3 protein inhibits the reaction [Benzo(a)pyrene promotes the reaction [[sodium arsenite results in increased abundance of Arsenic] which results in increased phosphorylation of AKT1 protein]] (PMID 32062438)
- [[sodium arsenite results in increased abundance of Arsenic] co-treated with [manganese chloride results in increased abundance of Manganese]] results in decreased expression of AKT1 mRNA (PMID 39836092)
- [[sodium arsenite results in increased abundance of Arsenic] which co-treated with Benzo(a)pyrene] results in increased phosphorylation of AKT1 protein (PMID 32802178)
- [sodium arsenite results in increased abundance of Arsenic] which results in decreased expression of AKT1 mRNA (PMID 39836092)
- [sodium arsenite results in increased abundance of Arsenic] which results in increased phosphorylation of AKT1 protein (PMID 32062438, 33396024, 36504884)
- Wortmannin inhibits the reaction [[[sodium arsenite results in increased abundance of Arsenic] which co-treated with Benzo(a)pyrene] results in increased phosphorylation of AKT1 protein] (PMID 32802178)
- [sodium arsenite results in increased abundance of Arsenic] which results in increased expression of AKT1S1 mRNA (PMID 39836092)
- [sodium arsenite results in increased abundance of Arsenic] which results in increased expression of AKT2 mRNA (PMID 39836092)
- [[sodium arsenite results in increased abundance of Arsenic] co-treated with [manganese chloride results in increased abundance of Manganese]] results in decreased expression of AKT3 mRNA (PMID 39836092)
- [[sodium arsenite results in increased abundance of Arsenic] co-treated with [manganese chloride results in increased abundance of Manganese]] results in increased expression of AKTIP mRNA (PMID 39836092)
- [[sodium arsenite results in increased abundance of Arsenic] co-treated with [manganese chloride results in increased abundance of Manganese]] results in increased expression of ALAS1 mRNA (PMID 39836092)
- [sodium arsenite results in increased abundance of Arsenic] which results in increased expression of ALAS1 mRNA (PMID 39836092)
- [Arsenic results in increased abundance of Cacodylic Acid] which affects the secretion of ALB protein (PMID 36754906)
- [sodium arsenite results in increased abundance of Arsenic] which results in decreased expression of ALCAM mRNA (PMID 39836092)
- [sodium arsenate results in increased abundance of Arsenic] which results in decreased expression of ALDH1A3 mRNA (PMID 32525701)
- [[sodium arsenite results in increased abundance of Arsenic] co-treated with [manganese chloride results in increased abundance of Manganese]] results in decreased expression of ALDH1A3 mRNA (PMID 39836092)
- [sodium arsenite results in increased abundance of Arsenic] which results in decreased expression of ALDH1A3 mRNA (PMID 39836092)
- [[sodium arsenite results in increased abundance of Arsenic] co-treated with [manganese chloride results in increased abundance of Manganese]] results in decreased expression of ALDH3B1 mRNA (PMID 39836092)
- [sodium arsenite results in increased abundance of Arsenic] which results in decreased expression of ALDH3B1 mRNA (PMID 39836092)
- [sodium arsenate results in increased abundance of Arsenic] which results in decreased expression of ALDH3B2 mRNA (PMID 32525701)
- [[sodium arsenite results in increased abundance of Arsenic] co-treated with [manganese chloride results in increased abundance of Manganese]] results in decreased expression of ALDH5A1 mRNA (PMID 39836092)
- [sodium arsenite results in increased abundance of Arsenic] which results in decreased expression of ALDH5A1 mRNA (PMID 39836092)
- [sodium arsenite results in increased abundance of Arsenic] which results in increased expression of ALDH6A1 mRNA (PMID 39836092)
- [[sodium arsenite results in increased abundance of Arsenic] co-treated with [manganese chloride results in increased abundance of Manganese]] results in decreased expression of ALDH7A1 mRNA (PMID 39836092)
- [sodium arsenite results in increased abundance of Arsenic] which results in decreased expression of ALDH7A1 mRNA (PMID 39836092)
- [sodium arsenite results in increased abundance of Arsenic] which results in increased expression of ALG10 mRNA (PMID 39836092)
- [[sodium arsenite results in increased abundance of Arsenic] co-treated with [manganese chloride results in increased abundance of Manganese]] results in increased expression of ALG10B mRNA (PMID 39836092)
- [sodium arsenite results in increased abundance of Arsenic] which results in increased expression of ALG13 mRNA (PMID 39836092)
- [sodium arsenate results in increased abundance of Arsenic] which results in decreased expression of ALG14 mRNA (PMID 32525701)
- [[sodium arsenite results in increased abundance of Arsenic] co-treated with [manganese chloride results in increased abundance of Manganese]] results in increased expression of ALG1L2 mRNA (PMID 39836092)
- [[sodium arsenite results in increased abundance of Arsenic] co-treated with [manganese chloride results in increased abundance of Manganese]] results in increased expression of ALG2 mRNA (PMID 39836092)
- [[sodium arsenite results in increased abundance of Arsenic] co-treated with [manganese chloride results in increased abundance of Manganese]] results in increased expression of ALG3 mRNA (PMID 39836092)
- [sodium arsenite results in increased abundance of Arsenic] which results in increased expression of ALG3 mRNA (PMID 39836092)
- [sodium arsenite results in increased abundance of Arsenic] which results in increased expression of ALKBH8 mRNA (PMID 39836092)
- [[sodium arsenite results in increased abundance of Arsenic] co-treated with [manganese chloride results in increased abundance of Manganese]] results in decreased expression of ALMS1 mRNA (PMID 39836092)
- [sodium arsenite results in increased abundance of Arsenic] which results in decreased expression of ALMS1 mRNA (PMID 39836092)
- [sodium arsenate results in increased abundance of Arsenic] which results in decreased expression of ALOX12B mRNA (PMID 32525701)
- [sodium arsenate results in increased abundance of Arsenic] which results in decreased expression of ALOXE3 mRNA (PMID 32525701)
- [[sodium arsenite results in increased abundance of Arsenic] co-treated with [manganese chloride results in increased abundance of Manganese]] results in decreased expression of ALPG mRNA (PMID 39836092)
- [sodium arsenite results in increased abundance of Arsenic] which results in decreased expression of ALPG mRNA (PMID 39836092)
- [sodium arsenite results in increased abundance of Arsenic] which results in increased expression of ALPK1 mRNA (PMID 39836092)
- [sodium arsenite results in increased abundance of Arsenic] which results in increased expression of ALS2 mRNA (PMID 39836092)
- [[sodium arsenite results in increased abundance of Arsenic] co-treated with [manganese chloride results in increased abundance of Manganese]] results in decreased expression of AMACR mRNA (PMID 39836092)
- [sodium arsenite results in increased abundance of Arsenic] which results in decreased expression of AMACR mRNA (PMID 39836092)
- [sodium arsenite results in increased abundance of Arsenic] which results in increased expression of AMER1 mRNA (PMID 39836092)
- [[sodium arsenite results in increased abundance of Arsenic] co-treated with [manganese chloride results in increased abundance of Manganese]] results in increased expression of AMIGO2 mRNA (PMID 39836092)
- [sodium arsenite results in increased abundance of Arsenic] which results in increased expression of AMIGO2 mRNA (PMID 39836092)
- [[sodium arsenite results in increased abundance of Arsenic] co-treated with [manganese chloride results in increased abundance of Manganese]] results in increased expression of AMMECR1L mRNA (PMID 39836092)
- [sodium arsenite results in increased abundance of Arsenic] which results in increased expression of AMMECR1L mRNA (PMID 39836092)
- [[sodium arsenite results in increased abundance of Arsenic] co-treated with [manganese chloride results in increased abundance of Manganese]] results in decreased expression of AMOTL1 mRNA (PMID 39836092)
- [sodium arsenite results in increased abundance of Arsenic] which results in decreased expression of AMOTL1 mRNA (PMID 39836092)
- [[sodium arsenite results in increased abundance of Arsenic] co-treated with [manganese chloride results in increased abundance of Manganese]] results in decreased expression of ANAPC1 mRNA (PMID 39836092)
- [[sodium arsenite results in increased abundance of Arsenic] co-treated with [manganese chloride results in increased abundance of Manganese]] results in increased expression of ANAPC11 mRNA (PMID 39836092)
- [sodium arsenite results in increased abundance of Arsenic] which results in increased expression of ANAPC11 mRNA (PMID 39836092)
- [sodium arsenite results in increased abundance of Arsenic] which results in decreased expression of ANAPC7 mRNA (PMID 39836092)
- [[sodium arsenite results in increased abundance of Arsenic] co-treated with [manganese chloride results in increased abundance of Manganese]] results in decreased expression of ANK1 mRNA (PMID 39836092)
- [sodium arsenite results in increased abundance of Arsenic] which results in decreased expression of ANK1 mRNA (PMID 39836092)
- [sodium arsenite results in increased abundance of Arsenic] which results in decreased expression of ANKDD1A mRNA (PMID 39836092)
- [sodium arsenite results in increased abundance of Arsenic] which results in decreased expression of ANKIB1 mRNA (PMID 39836092)
- [[sodium arsenite results in increased abundance of Arsenic] co-treated with [manganese chloride results in increased abundance of Manganese]] results in increased expression of ANKLE2 mRNA (PMID 39836092)
- [sodium arsenite results in increased abundance of Arsenic] which results in decreased expression of ANKMY1 mRNA (PMID 39836092)
- [[sodium arsenite results in increased abundance of Arsenic] co-treated with [manganese chloride results in increased abundance of Manganese]] results in decreased expression of ANKMY2 mRNA (PMID 39836092)
- [sodium arsenite results in increased abundance of Arsenic] which results in decreased expression of ANKMY2 mRNA (PMID 39836092)
- [[sodium arsenite results in increased abundance of Arsenic] co-treated with [manganese chloride results in increased abundance of Manganese]] results in increased expression of ANKRD1 mRNA (PMID 39836092)
- [sodium arsenite results in increased abundance of Arsenic] which results in increased expression of ANKRD1 mRNA (PMID 39836092)
- [[sodium arsenite results in increased abundance of Arsenic] co-treated with [manganese chloride results in increased abundance of Manganese]] results in decreased expression of ANKRD10 mRNA (PMID 39836092)
- [[sodium arsenite results in increased abundance of Arsenic] co-treated with [manganese chloride results in increased abundance of Manganese]] results in increased expression of ANKRD13A mRNA (PMID 39836092)
- [sodium arsenite results in increased abundance of Arsenic] which results in increased expression of ANKRD13A mRNA (PMID 39836092)
- [[sodium arsenite results in increased abundance of Arsenic] co-treated with [manganese chloride results in increased abundance of Manganese]] results in decreased expression of ANKRD13B mRNA (PMID 39836092)
- [sodium arsenite results in increased abundance of Arsenic] which results in decreased expression of ANKRD13B mRNA (PMID 39836092)
- [sodium arsenite results in increased abundance of Arsenic] which results in increased expression of ANKRD13C mRNA (PMID 39836092)
- [[sodium arsenite results in increased abundance of Arsenic] co-treated with [manganese chloride results in increased abundance of Manganese]] results in increased expression of ANKRD16 mRNA (PMID 39836092)
- [[sodium arsenite results in increased abundance of Arsenic] co-treated with [manganese chloride results in increased abundance of Manganese]] results in decreased expression of ANKRD18B mRNA (PMID 39836092)
- [sodium arsenite results in increased abundance of Arsenic] which results in decreased expression of ANKRD18B mRNA (PMID 39836092)
- [sodium arsenate results in increased abundance of Arsenic] which results in decreased expression of ANKRD22 mRNA (PMID 32525701)
- [sodium arsenite results in increased abundance of Arsenic] which results in decreased expression of ANKRD36 mRNA (PMID 39836092)
- [sodium arsenite results in increased abundance of Arsenic] which results in decreased expression of ANKRD36C mRNA (PMID 39836092)
- [sodium arsenate results in increased abundance of Arsenic] which results in increased expression of ANKRD37 mRNA (PMID 32525701)
- [[sodium arsenite results in increased abundance of Arsenic] co-treated with [manganese chloride results in increased abundance of Manganese]] results in increased expression of ANKRD42 mRNA (PMID 39836092)
- [sodium arsenite results in increased abundance of Arsenic] which results in increased expression of ANKRD42 mRNA (PMID 39836092)
- [sodium arsenite results in increased abundance of Arsenic] which results in decreased expression of ANKRD46 mRNA (PMID 39836092)
- [[sodium arsenite results in increased abundance of Arsenic] co-treated with [manganese chloride results in increased abundance of Manganese]] results in increased expression of ANKRD49 mRNA (PMID 39836092)
- [[sodium arsenite results in increased abundance of Arsenic] co-treated with [manganese chloride results in increased abundance of Manganese]] results in increased expression of ANKRD6 mRNA (PMID 39836092)
- [sodium arsenite results in increased abundance of Arsenic] which results in decreased expression of ANP32A mRNA (PMID 39836092)
- [[sodium arsenite results in increased abundance of Arsenic] co-treated with [manganese chloride results in increased abundance of Manganese]] results in decreased expression of ANPEP mRNA (PMID 39836092)
- [sodium arsenite results in increased abundance of Arsenic] which results in decreased expression of ANPEP mRNA (PMID 39836092)
- [sodium arsenite results in increased abundance of Arsenic] which results in decreased expression of ANTXR1 mRNA (PMID 39836092)
- [[sodium arsenite results in increased abundance of Arsenic] co-treated with [manganese chloride results in increased abundance of Manganese]] results in increased expression of ANTXR2 mRNA (PMID 39836092)
- [sodium arsenite results in increased abundance of Arsenic] which results in increased expression of ANTXR2 mRNA (PMID 39836092)
- [[sodium arsenite results in increased abundance of Arsenic] co-treated with [manganese chloride results in increased abundance of Manganese]] results in decreased expression of ANXA11 mRNA (PMID 39836092)
